Regulating mechanism of autophagy
The relationship between autophagy and the immune system and its applications for tumor immunotherapy. Guan-Min Jiang, et al. Mol Cancer. 2019;18:17. PMC6345046, F1

The regulating mechanism of autophagy. The signaling pathways regulating autophagy are complex. PI3K/Akt/mTOR-mediated signaling pathway inhibits autophagy, P53-activated PTEN and AMPK promotes autophagy by blocking PI3K and mTOR activation. The Ras/Raf/ERK signaling pathway induces autophagy. The JNK signaling pathway stimulates autophagy by activating AMPK. The ER-Derived Ca2+ signaling pathway enhances IP3Rs-mediated Ca2+ release, which suppresses autophagy by inhibiting AMPK activation and enhances autophagy via activating CaMKKβ and AMPK, moreover, ER-Derived Ca2+ provides Beclin1 for autophagy induction. In addition, autophagy can be blocked by sirtuin1 and P38 MAPK
